pyridine nucleotide cycling (plants) (MetaCyc pathway)

14 reactions in ModelSEED biochemistry, ordered through shared intermediates.

1. H2O + NAD => AMP + 2 H+ + Nicotinamide ribonucleotide
  NAD+ phosphohydrolase, rxn00076; EC 3.6.1.22, 3.6.1.9; dG'0 -10.3 +/- 1.8 kcal/mol (dGPredictor)
2. H2O + Nicotinamide ribonucleotide => H+ + ribose-5-phosphate + Nicotinamide
  Nicotinamide D-ribonucleotide phosphoribohydrolase, rxn00940; EC 3.2.2.14, 3.2.2.6
3. H2O + Nicotinamide <=> NH3 + Niacin
  Nicotinamide amidohydrolase, rxn00938; EC 3.5.1.19, 3.5.1.4
4. H2O + ATP + PRPP + Niacin <=> ADP + Phosphate + PPi + Nicotinate ribonucleotide
  nicotinic acid mononucleotide pyrophosphorylase, rxn08981; EC 2.4.2.11, 6.3.4.21; dG'0 -6.8 +/- 2.1 kcal/mol (dGPredictor)
5. PPi + Nicotinate ribonucleotide <=> H+ + PRPP + Niacin
  Nicotinate D-ribonucleotide:diphosphate phosphoribosyltransferase, rxn01265; EC 2.4.2.11; dG'0 -0.2 +/- 0.0 kcal/mol (openTECR)
6. H+ + Niacin + D-ribulose-1-P <=> Phosphate + Nicotinate D-ribonucleoside
  RXN-8442.c, rxn24928; EC 2.4.2.-
7. ADP + H+ + Nicotinate ribonucleotide <=> ATP + Nicotinate D-ribonucleoside
  ATP:beta-D-ribosylnicotinate 5-phosphotransferase, rxn02401; EC 2.7.1.173, 2.7.1.22; dG'0 3.8 +/- 1.5 kcal/mol (dGPredictor)
8. H2O + ATP + L-Glutamine + Deamido-NAD <=> NAD + PPi + AMP + L-Glutamate + H+
  Deamido-NAD+:L-glutamine amido-ligase (AMP-forming), rxn00190; EC 6.3.5.1; dG'0 -9.3 +/- 0.8 kcal/mol (eQuilibrator)
9. H2O + N-Ribosylnicotinamide => H+ + D-Ribose + Nicotinamide
  N-ribosylnicotinamide ribohydrolase, rxn00942; EC 3.2.2.1
10. H2O + Nicotinamide ribonucleotide <=> Phosphate + N-Ribosylnicotinamide
  Nicotinamide ribonucleotide phosphohydrolase, rxn01670; EC 3.1.3.5
11. H2O + N-Ribosylnicotinamide => H+ + Nicotinamide + beta-D-Ribofuranose
  N-ribosylnicotinamide ribohydrolase, rxn15165; EC 3.2.2.-, 3.2.2.1
12. ATP + H+ + Nicotinate ribonucleotide <=> PPi + Deamido-NAD
  ATP:nicotinamide-nucleotide adenylyltransferase, rxn02155; EC 2.7.7.1, 2.7.7.18; dG'0 -2.1 +/- 1.8 kcal/mol (dGPredictor)
13. H2O + N-Ribosylnicotinamide => H+ + Nicotinamide + RIBOSE
  nicotinamide-beta-riboside hydrolase, rxn24927; EC 3.2.2.-
14. H2O + Nicotinate ribonucleotide => H+ + ribose-5-phosphate + Niacin
  RXN-8444.c, rxn24929; EC 3.2.2.-

Classes: NAD Metabolism; Cofactor, Prosthetic Group, Electron Carrier, and Vitamin Biosynthesis

Contains: NAD salvage pathway I (PNC VI cycle)